# HcpR regulon

Organism: Fervidobacterium nodosum Rt17-B1
Source: RegPrecise 3
Regulator type: Transcription factor
Regulation mode: activator
Size: 2 genes in 2 operons
Method: comparative genomics reconstruction; positions are relative to the first gene's start codon

Regulated operons:
- hcp. Site: TCCGTAACATAGGTTACGGA at -92 (score 6.5). Genes: hcp (Fnod_1302): Hydroxylamine reductase (EC 1.7.-.-).
- hcpR. Site: TCCGTAACCTATGTTACGGA at -229 (score 6.5). Genes: hcpR (Fnod_1303): Transcriptional regulator HcpR, Crp/Fnr family.

Biological process: Nitrosative stress response
Effector: Nitric oxide
Regulator family: CRP
Regulator locus tag: Fnod_1303
Regulog: HcpR - Thermotogales
